Curated chemical-gene interactions, Comparative Toxicogenomics Database
Organism: Culex pipiens pallens

Interactions in context:
- CPR63 mRNA results in decreased susceptibility to the compound (PMID 28608057)
- CPR73D mRNA results in decreased susceptibility to the compound (PMID 28608057)
- CYP4T8 protein affects the susceptibility to the compound (PMID 12567630)
- CYP6A22 protein results in decreased susceptibility to the compound (PMID 15880260)
- MLC2 protein results in decreased susceptibility to the compound (PMID 18691666)
- RPL22 protein affects the susceptibility to the compound (PMID 19298862)
- RPL39 protein results in decreased susceptibility to the compound (PMID 17092499)
- RPS4 protein results in decreased susceptibility to the compound (PMID 17196859)

Compound: decamethrin (MeSH C017180)
